MNXR184307: reaction in the MetaNetX namespace

Reaction: H(+) (MNXM1) + Protein-Disulfides (MNXM680848) + Red-Glutaredoxins (MNXM738116) = Protein-Dithiols (MNXM680849) + Ox-Glutaredoxins (MNXM733040)
Mass and charge balanced.
Compounds:
- H(+) (MNXM1; mnx:PROTON), H, charge 1, SMILES [H+]
- Protein-Disulfides (MNXM680848; seedM:cpd27930), C10H13N4O4S2*4, charge 1, SMILES [*][NH2+][C@H]1CSSC[C@@H](C([*])=O)NC(=O)[C@H]([*])NC(=O)[C@H]([*])NC1=O
- Red-Glutaredoxins (MNXM738116; seedM:cpd28057), C10H14N5O4S2*4, charge -1, SMILES [*]NC(=O)C(C[S-])NC(=O)C([*])NC(=O)C([*])NC(=O)C(C[S-])[NH2+][*]
- Protein-Dithiols (MNXM680849; seedM:cpd27931), C10H14N4O4S2*4, charge 0, SMILES [*][NH2+][C@@H](C[S-])C(=O)N[C@@H]([*])C(=O)N[C@@H]([*])C(=O)N[C@@H](CS)C([*])=O
- Ox-Glutaredoxins (MNXM733040; seedM:cpd27732), C10H14N5O4S2*4, charge 1, SMILES [*]NC(=O)C1CSSCC([NH2+][*])C(=O)NC([*])C(=O)NC([*])C(=O)N1

The same reaction in each source database:
- ModelSEED rxn41905: Protein-Disulfides + Red-Glutaredoxins = Ox-Glutaredoxins + Protein-Dithiols
